Glycolysis in Toxoplasma gondii

Class: Carbohydrate degradation

Sub-pathway: D-glyceraldehyde 3-phosphate and glycerone phosphate from D-glucose
Step 1 of 4: Hexokinase, gene HXK, UniProt Q969A8, EC 2.7.1.1
  a D-hexose + ATP => a D-hexose 6-phosphate + ADP + H(+) [RHEA:22740]
  D-mannose + ATP => D-mannose 6-phosphate + ADP + H(+) [RHEA:11028]
  D-fructose + ATP => D-fructose 6-phosphate + ADP + H(+) [RHEA:16125]
  D-glucose + ATP => D-glucose 6-phosphate + ADP + H(+) [RHEA:17825]
  Function: Catalyzes the phosphorylation of various hexoses to hexose 6-phosphate.
  Evidence for the pathway: by similarity
Step 4 of 4: Fructose-bisphosphate aldolase 1, gene ald-1, UniProt Q8I8I2, EC 4.1.2.13
  beta-D-fructose 1,6-bisphosphate = D-glyceraldehyde 3-phosphate + dihydroxyacetone phosphate [RHEA:14729] PMID:19380114, PMID:25284756, PMID:28972169
  Location: Cytoplasm
  Evidence for the pathway: curator inference

Sub-pathway: pyruvate from D-glyceraldehyde 3-phosphate
Step 4 of 5: Enolase 1, gene ENO1, UniProt Q9UAE6, EC 4.2.1.11
  (2R)-2-phosphoglycerate = phosphoenolpyruvate + H2O [RHEA:10164]
  Cofactors: Mg(2+)
  Location: Cytoplasm
Step 4 of 5: Enolase 2, gene ENO2, UniProt Q9BPL7, EC 4.2.1.11
  (2R)-2-phosphoglycerate = phosphoenolpyruvate + H2O [RHEA:10164]
  Cofactors: Mg(2+)
  Location: Cytoplasm
